Equation: adenosine(2142) in 25S rRNA + S-adenosyl-L-methionine = N(1)-methyladenosine(2142) in 25S rRNA + S-adenosyl-L-homocysteine + H(+)
Left side:
- adenosine(2142) in 25S rRNA: GENERIC:10691; reactive part AMP residue (CHEBI:74411, position 2142)
- S-adenosyl-L-methionine [S-adenosyl-L-methionine zwitterion]: CHEBI:59789; formula C15H23N6O5S, charge 1; SMILES C[S+](CC[C@H]([NH3+])C(=O)[O-])C[C@H]1O[C@@H](n2cnc3c(N)ncnc32)[C@H](O)[C@@H]1O
Right side:
- N(1)-methyladenosine(2142) in 25S rRNA: GENERIC:10692; reactive part N(1)-methyladenosine 5'-phosphate residue (CHEBI:74491, position 2142)
- S-adenosyl-L-homocysteine [S-adenosyl-L-homocysteine zwitterion]: CHEBI:57856; formula C14H20N6O5S, charge 0; SMILES Nc1ncnc2c1ncn2[C@@H]1O[C@H](CSCC[C@H]([NH3+])C(=O)[O-])[C@@H](O)[C@H]1O
- H(+) [hydron]: CHEBI:15378; formula H, charge 1; SMILES [H+]
Reaction SMILES (left to right): *O[C@H]1[C@@H](O)[C@H](N2C=NC3=C2N=CN=C3N)O[C@@H]1COP(*)(=O)[O-].C[S+](CC[C@H]([NH3+])C(=O)[O-])C[C@H]1O[C@@H](N2C=NC3=C2N=CN=C3N)[C@H](O)[C@@H]1O>>*O[C@H]1[C@@H](O)[C@H](N2C=NC3=C2N=CN(C)C3=N)O[C@@H]1COP(*)(=O)[O-].NC1=NC=NC2=C1N=CN2[C@@H]1O[C@H](CSCC[C@H]([NH3+])C(=O)[O-])[C@@H](O)[C@H]1O.[H+]
Status: approved, chemically balanced.

Enzymes curated in Swiss-Prot (1 proteins, 1 organisms):
- Saccharomyces cerevisiae (strain ATCC 204508 / S288c) (Baker's yeast): BMT2 (P38278; experimental; PMID:23558746)

Literature: PMID:23558746

Enzyme classification: EC 2.1.1.286, 25S rRNA (adenine(2142)-N(1))-methyltransferase
Cross-references: MetaCyc RXN-14549; KEGG R10497
Rhea entry RHEA:43784.
